ankG, ATP-grasp protein (MITE MITE0000137; uniprot A0A397HPF2, genpept RHZ63466.1)

Organism: Aspergillus thermomutatus (Neosartorya pseudofischeri)

Reaction 1: other
  COc1ccc(/C=C2\NC(=O)[C@H](CCCNC(=N)N)NC2=O)cc1OCC[C@H](NC(=O)C[C@](O)(CC(=O)O)C(=O)O)C(=O)O => COc1ccc(C=C2NC(=O)[C@H](CCCNC(=N)N)NC2=O)cc1OCC[C@H](NC(=O)C[C@](O)(CC(=O)N[C@@H](CC(=O)O)C(=O)O)C(=O)O)C(=O)O
  reaction SMARTS: [#6:1]-[#8:2]-[#6:3]1:[#6:24](-[#8:25]-[#6:26]-[#6:27]\[#6@@:28](-[#6:42](-[#8:44])=[#8:43])-[#7:29]-[#6:30](-[#6:32]-[#6@@:33](-[#6:39](-[#8:41])=[#8:40])(-[#6:35]-[#6:36](-[#8:38])=[#8:37])/[#8:34])=[#8:31]):[#6:23]:[#6:6](-[#6:7]=[#6:8]2-[#6:21](=[#8:22])-[#7:20]-[#6@@:12](/[#6:13]-[#6:14]-[#6:15]-[#7:16]-[#6:17](-[#7:19])=[#7:18])-[#6:10](=[#8:11])-[#7:9]-2):[#6:5]:[#6:4]:1>>[#6:1]-[#8:2]-[#6:3]1:[#6:24](-[#8:25]-[#6:26]-[#6:27]\[#6@@:28](-[#6:42](-[#8:44])=[#8:43])-[#7:29]-[#6:30](-[#6:32]-[#6@@:33](-[#6:39](-[#8:41])=[#8:40])(-[#6:35]-[#6:36](-[#7]\[#6@](-[#6](-[#8])=[#8])-[#6]-[#6](-[#8])=[#8])=[#8:37])\[#8:34])=[#8:31]):[#6:23]:[#6:6](-[#6:7]=[#6:8]2-[#6:21](=[#8:22])-[#7:20]-[#6@@:12](/[#6:13]-[#6:14]-[#6:15]-[#7:16]-[#6:17](-[#7:19])=[#7:18])-[#6:10](=[#8:11])-[#7:9]-2):[#6:5]:[#6:4]:1
  evidence: Heterologous expression; doi:10.1038/s41589-022-01246-6
Reaction 2: other
  N=C(N)NCCC[C@@H]1NC(=O)/C(=C/c2ccc(O)c(OCC[C@H](NC(=O)C[C@](O)(CC(=O)O)C(=O)O)C(=O)O)c2)NC1=O => N=C(N)NCCC[C@@H]1NC(=O)C(=Cc2ccc(O)c(OCC[C@H](NC(=O)C[C@](O)(CC(=O)N[C@@H](CC(=O)O)C(=O)O)C(=O)O)C(=O)O)c2)NC1=O
  reaction SMARTS: [#7:1]=[#6:2](-[#7:4]-[#6:5]-[#6:6]-[#6:7]\[#6@:8]1-[#6:42](=[#8:43])-[#7:41]-[#6:12](=[#6:13]-[#6:14]2:[#6:40]:[#6:19](-[#8:20]-[#6:21]-[#6:22]/[#6@@:23](-[#6:37](-[#8:39])=[#8:38])-[#7:24]-[#6:25](-[#6:27]-[#6@@:28](-[#6:34](-[#8:36])=[#8:35])(-[#6:30]-[#6:31](-[#8:33])=[#8:32])\[#8:29])=[#8:26]):[#6:17](-[#8:18]):[#6:16]:[#6:15]:2)-[#6:10](=[#8:11])-[#7:9]-1)-[#7:3]>>[#8:43]=[#6:42]1-[#7:41]-[#6:12](-[#6:10](-[#7:9]-[#6@:8]-1\[#6:7]-[#6:6]-[#6:5]-[#7:4]-[#6:2](=[#7:1])-[#7:3])=[#8:11])=[#6:13]-[#6:14]1:[#6:15]:[#6:16]:[#6:17](-[#8:18]):[#6:19](-[#8:20]-[#6:21]-[#6:22]/[#6@:23](-[#7:24]-[#6:25](=[#8:26])-[#6:27]-[#6@:28](\[#8:29])(-[#6:30]-[#6:31](=[#8:32])-[#7]/[#6@](-[#6](-[#8])=[#8])-[#6]-[#6](-[#8])=[#8])-[#6:34](=[#8:35])-[#8:36])-[#6:37](=[#8:38])-[#8:39]):[#6:40]:1
  evidence: Heterologous expression; doi:10.1038/s41589-022-01246-6

References: doi:10.1038/s41589-022-01246-6